Guanylyl cyclase-activating protein 2 (gene GUCA1B, UniProt P51177, BMDBP01311)

Organism: Bos taurus
Type: enzyme
General function: Involved in calcium ion binding
Specific function: Stimulates guanylyl cyclase 1 (GC1) and GC2 when free calcium ions concentration is low, and GC1 and GC2 when free calcium ions concentration is elevated. This Ca(2+)-sensitive regulation of GC is a key event in recovery of the dark state of rod photoreceptors following light exposure.

Associated metabolites:
Calcium